Organism: Mus musculus

Ligands in cell-cell communication lists:
1. Cd72 (B-cell differentiation antigen CD72): listed by Baccin 2020, OmniPath ligrecextra; most lists have ligand and receptor the other way round; membrane ligand; curators' verdict: correct; PMID 11114375, 12882840
2. Erbb2 (Receptor tyrosine-protein kinase erbB-2): listed by Baccin 2020, OmniPath ligrecextra; most lists have ligand and receptor the other way round; membrane ligand; curators' verdict: not expressed
3. Plxnb1 (Plexin-B1): listed by Baccin 2020, OmniPath ligrecextra; most lists have ligand and receptor the other way round; membrane ligand; curators' verdict: not expressed; PMID 20877282, 10520995, 29981480, 11937491
4. Met (Hepatocyte growth factor receptor): listed by Baccin 2020; most lists have ligand and receptor the other way round; membrane ligand; curators' verdict: incorrect
5. Met+Plxnb1: listed by Baccin 2020; membrane ligand; curators' verdict: correct; PMID 22189792
6. Ptprc (Receptor-type tyrosine-protein phosphatase C): listed by OmniPath ligrecextra; PMID 11254687, 8955171

Receptor: Sema4d
Protein name: Semaphorin-4D